HOM6 (SGD:S000003900)
Organism: Saccharomyces cerevisiae S288C
Type: Gene Ontology causal activity model

Annotated activities:
- HOM6 has homoserine dehydrogenase activity [direct assay: PMID 11341915]
- HOM6 acts in L-methionine biosynthetic process [mutant phenotype: PMID 4380684]
- HOM6 acts in L-homoserine biosynthetic process [mutant phenotype: PMID 4380684]
- HOM6 acts in L-threonine biosynthetic process [mutant phenotype: PMID 4380684]
Other statements:
- HOM6 (located in cytoplasm) [high throughput direct assay: PMID 14562095]
- HOM6 (located in nucleus) [high throughput direct assay: PMID 14562095]